Curated chemical-gene interactions, Comparative Toxicogenomics Database (part 4 of 5)
Organism: Danio rerio

- wdr73, wdr75, wdr83, wdr83os, wdr89, wdsub1, wee1, whamm, whrna, wif1, wipi1, wnt1, wnt10a, wnt11, wnt11f2, wnt16, wnt4b, wnt5a, wscd1b, wwc1, xbp1, xirp2b, xk, xkr7b, xpnpep1, xpnpep3, xpot, xrcc1, xrcc3, xylt2, yars1, yars2, ydjc, yeats4, yipf3, yme1l1a, ypel5, yrdc, ythdf2, ywhag1, ywhag2, ywhaqa, ywhaz, yy1b, zbbx, zbtb11, zbtb2a, zbtb34, zbtb44, zbtb49, tslig1, zcchc4, zcchc9, zcrb1, zdhhc12a, zdhhc16a, zdhhc18b, zdhhc23b, zdhhc4, zdhhc7, zeb2b, zfhx4, zfr2, zfta, zfyve19, zfyve9b, zic2b, zmat5, zmp:0000000529, zmp:0000000755, zmp:0000000930, zmp:0000001088, znf1007, znf1008, znf1040, znf1043, znf1069, znf1078, znf1156, znf1157, znf1162, znf143a, znf148, znf16l, znf207a, znf207b, znf276, noazfp, znf408, znf451, znf488, znf507, znf512, znf518a, znf521, znf532, znf569l, znf593, znf598, znf618, znf622, znf704, znf706, znf76, znf982, znhit1, znhit6, znrf2b, zpax1, zswim7, zw10, zwilch (PMID 39786591)
- asic1c, lrrk2, park7, pink1, trpa1a (PMID 37683694)
- tp53 (PMID 22560901)

The compound affects the expression of mRNA:
- a2m2e, aacs, abcb4, abcb6a, abrab, acad9, acap3b, acot17, acp2, acta1b, actc2, acvr2ab, ada, adam11, adam17b, adam22, adam28, adamts10, adamts17, adamts5, adamts7, adat2, adcy7, adgre5b.2, adgrf3b, adgrl4, adgrv1, agtpbp1, akap11, aldh1l2, aldoaa, alg8, alms1, alpk2, alpl, als2b, alx1, amdhd2, amotl2b, and2, angptl1a, angptl4, angptl6, ank1a, ank2a, ankha, ankrd50l, anks1aa, anxa5b, ap3d1, ap4m1, apc2, apobb.2, apobec2a, apol1, arf6b, arhgap24, arhgap31, arhgap35b, arid4b, ark2ca, arrb2a, arrdc3b, asgr1b, aspdh, aste1b, atp10a, atp1a1b, atp6ap1a, atp6v1c1a, atp8b4, atr, atxn1b, atxn7, atxn7l3a, avpr1ab, b4galnt4a, bada, baxa, bbc3, bbof1a, bbs10, bcl2a, bcl2l10, bend5, bet1l, bicd2b, bicdl2, bicral, bloc1s3, bmi1a, brap, brd2a, btg3, c15h3orf52, c1ql4a, c5, cabp1a, cabp2a, cacna1bb, cacna1c, cacna1da, cacna1ea, cacna2d1a, cacng6a, calcrlb, calhm2.1, camk2n2b, caprin1b, caspb, cavin1a, cbsb, ccdc117, ccdc80l1, ccdc92ba, ccn1, ccn2a, ccng2, ccnjl, ccz1, cdc42se2, cdc7, cdk12, cdk18, cdk6, cdkn1ca, cdkn2c, cenpk, cenpl, cep104, cep57l1, cerk, ces2a, cfbl, chd2, chico, chordc1a, chpf2, chtopb, ciz1a, ckma, ckmb, cldn23.1, clmpa, clstn2b, clvs2, cmpk1, cmtm4, cnot7, cntln (PMID 39786591)
- cntn4, cntnap2a, col17a1a, col4a1, col4a2, col5a3b, col9a1b, colgalt2a, comtd1a, coro7, cox10, cox6b1, cpdp, cpeb2, cpt1b, crb2a, crema, crfb12, crsp7, crtc1a, cry1a, cry-dash, cspg4, ctif, ctnna1, ctns, cxcl18b, cyb561d2, cyba, cyp1a, cyp26a1, cyp27a3, cyp2aa4, cyp46a1.1, dapk2b, dars2, dctn1a, dcun1d2a, ddit4, ddx17, ddx19a, ddx21, dhrs3a, dipk1ab, dipk2aa, dlgap1a, dll4, dlx3b, dmbx2, dnajb2, dnal1, dnm1b, dock1, dock3, dolpp1, dop1a, dpy19l1l, dram1, drd2a, dtl, dusp10, dusp2, dusp6, e2f2, e2f8, eaf1, ebf3b, ebp, eea1, eef2kmt, eeig1b, efna1b, efnb2b, efnb3a, egfem1, egln3, ehd3, eif4ebp3l, elf3, elmo3, elob, elovl4a, elp3, elp5, eng, enosf1, entpd2a.1, ep300a, epha4b, eprs1, eps15l1b, erbb2, erc1a, erc1b, erc2, etnppl, ewsr1b, ezh2, f3b, fah, fam117aa, fam168a, fam174c, mims1b, fam222bb, fam234a, fam3c, cyribb, sack1ha, fat3a, fbxl20, fbxo44.7, fbxo44.9, fbxo9, fcsk, fermt2, fes, fgf17, fgf8a, fgfr1bl, fhdc1, fhdc2, fibpa, fitm2, fkbpl, fmodb, fnbp1a, fnbp1b, fosaa, fosl2, foxb1a, foxf1, foxg1a, foxg1b, foxj1a, foxj3, foxl2l, fra10ac1, frzb, fstl4, ftr64, fyco1b, fzd1, gab2, gabra1, gabrg1, gadd45ab, galntl6, ganaba, gatad2b (PMID 39786591)
- gbp, gbp1, gcn1, gfm2, gfod1, gga3b, gins1, glipr1b, glis1b, glra3, glrx2, gltpd2b, gnb1a, gnb2, golga5, golt1a, gopc, gpcpd1, gpd2, gpkow, gpr37b, gpr61l, gprc5c, gria1b, grk6, gskip, gsnb, gstt2, gtpbp2b, gulp1b, h1-0, h1-10, hat1, haus8, hcfc1a, hdac5, hectd2, her12, hes1, hes2.1, hey2, hibch, hif1an, hipk3b, hist1h2a3, histh1l1, hmbox1b, hmgn7, hnrnpa0b, hnrnpa1b, homezb, hoxb1b, hoxb5a, hoxc12b, hoxd11a, hoxd3a, hoxd4a, hpf1, hsd17b12a, hsp90ab1, hspa12a, hspa4b, hspa8, hycc2, id1, id2a, ier2a, ier5, ier5l, ifi27.4, ifrd1, igf1ra, igf2a, igf2r, igsf9a, il12rb2, il12rb2l, il1b, il34, il6st, ildr2b, inab, insrb, irf2bp2b, itchb, itga11a, jac10, jam2a, jdp2b, jph1b, jun, kank4, kars1, kat14, kbtbd11, kcnb2a, kcnc3a, kcnj12b, kcnn1b, kctd2, kdm4aa, kdm6bb, kdm7ab, kif5bb, klf11a, klf11b, klf13, klhl20, klhl41b, klhl8, kras, ldb3a, lgals3bp.1, lgi3, lhfpl6, lhx6a, lifrb, lingo1a, lmbrd1, lmo4a, lonrf1, lrch2, lrfn5a, irag2, lrp2a, lrp3, lrrc14b, lrrc30a, lrrc75bb, lrrk1, lzts3a, lzts3b, macrod2, mafgb, malrd1, man2a2, man2b2, map1lc3cl, map3k10, mapk6, mapk8ip2, mast4, matcap2, matn3a, mbnl1, mbpb, mbtps2, mcl1b, mcoln1b, mcrs1 (PMID 39786591)
- mdfic, mecp2, med9, mef2aa, memo1, mepcea, mfge8b, mfsd12a, mgat1a, mhc1haa, mhc1zba, mid1ip1l, mindy2, mipol1, mir429b, mknk1, mlec, mlxip, mmadhca, mmd2a, mmp30, mob1a, mosmoa, mosmob, mospd1, mpdu1b, mpi, mpp2b, mri1, msantd4, msmp2, mss51, mt2, mthfsd, mtmr1b, mustn1b, mutyh, mxi1, mxra5b, mych, myclb, myct1b, myh6, mylipa, mylpfa, mylz3, mymk, myod1, myoz1a, myoz3a, myt1la, nab1b, nadka, ncanb, ndnfl, necab3, nenf, neu3.2, neurod6a, nf1b, nfe2l1b, nfkbiaa, ngb, ngrn, nid1a, nlrc6, nme4, nmnat3, noa1, noc2l, noctb, nos1, nphp3, npl, nppcl2, npr2, nr1d4a, nr2f6b, nr4a1, nrxn1b, ntn2, ntrk2a, nuak2, nudt1, nudt3a, nufip1, nvl, nxnl2, ogfod2, olah, olfm1a, olfml2ba, olmf4l1, oplah, ormdl3, osbp, osbpl8, otomp, otud6b, oxct1b, pabpc1a, paox1, pappaa, pard3ab, pard3ba, pard6gb, parp12a, pax1a, pax2a, paxip1, pbrm1, pbx1a, pbx1b, pcdh1g32, pcdh9, pcgf1, pcsk1, pcyox1, pdcd11, pde11a, pde11al, pde4ca, pdk1, pdk2b, pdp2, pea15, peak1, per1b, pex3, pfkfb1, pfkla, pgfb, pgm3, phip, pi4kaa, piezo2a, pigo, pik3ip1, pik3r3a, pim2, pim3, pip4k2ca, pir, pitpnc1a, pitpnc1b, pkd1b, pkd2, pkib, pknox1.1, pkp4 (PMID 39786591)
- pla2r1, plcl5, plek2, plekhf1, plekhh1, plekhm1, plp1b, plxna2, pmvk, pnpla7a, poglut1, polr3e, pom121, pomt2, porcnl, pou2f2b, pou2f3, ppp1r10, ppp1r15a, ppp1r18, ppp1r26, ppp1r27a, ppp1r3da, ppp2r2ba, ppp2r2ca, ppp3r1a, prdm5, prkacaa, prkcz, prkg1a, prodha, prrg3, prrx1b, prtfdc1a, prune1, prxl2b, pskh1, psmc6, psme3, ptf1a, ptgs2a, ptgs2b, ptpn21, ptpn2a, ptprsa, ptprt, ptprz1a, purbb, pxdn, pygma, qki2, qkib, qser1, r3hdm2, rab11fip3, rab1ab, rab27b, rab31, rab5ab, rab8a, rab9b, rabgef1, rac1a, rad54b, ralbp1, ranbp1, rasa4, rasgef1bb, rasl11b, rbbp4, rbm18, rbm25b, rc3h1a, rc3h2, rcbtb2, rdh14a, rdh5, reps2, rexo4, rgcc, rgmd, rgs7bpb, ric8a, rimbp2a, riok1, rnasel3, rnf11a, rnf123, rnf166, rnf34b, rnf41l, rorb, rp2, rtn2a, runx3, rx1, rxrba, ryr1a, ryr1b, sacm1lb, samsn1a, scaf11, scap, scarf2, scn2b, scn8aa, scn8ab, scrt1a, scube3, sdk1b, sec31b, selenon, sema3ab, sema4ba, sema6ba, septin8b, serac1, serinc2l, serpine1, setbp1, sez6b, sfxn3, sh2b3, sh3bp4a, sh3gl3b, sh3glb2a, shisa3, shisa7a, shmt2, sik1, six3b, skap2, slc15a1b, slc18a2, slc18b1, slc19a1, slc22a15, slc23a2, slc24a2b, slc25a25b, slc25a29, slc25a44a, slc2a4rg, slc30a5, slc35a5, slc38a6, slc38a7, slc4a2a, slc60a1b, slc6a13 (PMID 39786591)
- slc6a15, slc6a1a, slc6a1b, slc6a8, slc7a1a, slc7a5, slc8a4a, slit1a, smarca5, smim10l3, smpx, smurf1, snap91b, snn, snorc, snta1, snx20, snx22, snx27a, snx7, sobpa, socs3a, socs3b, socs6b, sod3a, sp7, spag9a, spam1, sparc, spata2l, spon1a, spryd7b, sptbn5, sptlc1, srcin1a, srek1, srgap1a, srsf3b, ssh2a, st6galnac4, st8sia2, stap2b, stard14, stard15, stat6, stbd1, stox2a, stx8, styk1a, styx, sumf1, sumo3b, surf6, suz12b, sv2ca, tacc2, tada3l, taf12, tagapb, tamalin, taok2b, tax1bp3, tbc1d22a, tbc1d30, tbc1d9, tbx2b, tbxta, tbxtb, tcea2, tcnbb, tdh, tdh2, tdp2b, tecta, tfe3b, tfr1a, tgfbr1b, them4, tie1, tinagl1, tinf2, tle2b, tll1, tmed3, tmeff1b, tmem106a, tmem120aa, tmem120ab, tmem121b, tmem150aa, tmem150ab, tmem168b, tmem209, lyset, tmem45a, tmem59l, tmem86a, tmtopsb, tmx4, tnfb, tnfrsf21, tnfsf10l4, tnnc2.2, tnnt3b, tns2a, tox3, tp53bp1, tp53bp2a, tpbg1b, tpma, tpra1, tprg1l, trak2, trap1, trappc5, trhra, trib1, trim107, trim109, triqk, trit1, trmt44, trpc3, trps1, tspan13a, tspan13b, tspan5b, ttc9b, txnipa, txnl1, tyr, ubap2l, ube2a, ube2d4, ube2wa, uevld, ugp2b, ugt1b7, ugt5b4, usf1l, ush1c, usp33, usta, utp6, vgll4a, vgll4l, vps28, vwa5b2, wdfy3, wdr74 (PMID 39786591)
- wdr81, wdr82, wizb, wls, wnt9b, yipf4, zbtb22b, zbtb4, zbtb5, zc3h12b, zc3h6, zdhhc12b, zdhhc14, zdhhc23a, zeb1a, zfand5a, zfand5b, zfp36l1b, zfp36l2, zfyve16, zfyve28, zic1, zic2a, znf1154, znf271, znf362b, znf395a, znf750, znf800b, znf971 (PMID 39786591)

The compound results in decreased expression of protein:
- acot13, apooa, ass1, atp1a1b, atp1a3b, atp2a1, bcat2, bckdha, bfsp2, bin1b, c8b, calb2b, camk2a, capza1b, casq1b, cast, cav1, cbr1, cd59a, cldnk, cmbl, cnrip1a, col18a1b, col28a1b, cox4i1, cox6c, CPLX2, cpt1ab, cryaa, crybb1l1, crygm2a, crygm2b, crygm4, crygm6, crygm7, cst14b.2, dlat, dlst, dnm1a, dpysl3, dpysl5a, dpysl5b, ech1, eno2, gatd3l, ezra, fabp7a, fahd2a, fbxo2, fhl1a, fth1b, gda, gdi1, gfap, glrx3, glula, gnao1a, gnat1, gnb1a, gngt1, gngt2b, gsdmeb, gsta.1, gstk4, gstz1, hdlbpb, hhatlb, impa2, jac6, lama2, lama4, lamb1b, lamc1, matn4, mbpa, mbpb, mybpc2b, mybpha, myom1b, myoz1b, myoz2a, myoz2b, ndrg3b, neb, nefla, neflb, nefma, nid1a, nsfa, oat, ognb, pdlim5a, prph, pvalb4, rab41, rpe65a, sagb, serpina1, serpina7, slc3a2a, smpx, snap91b, snapc4, sucla2, syn1, sypa, tg, tln2a, tnn, tnnc1a, tnni2b.1, tpm4b, tpma, tppp3, tuba2, tubb5, txndc17, uqcrfs1, uqcrh, vsnl1a, vwa1, wdr7 (PMID 35218269)
- th (PMID 37683694)

The compound results in increased expression of protein:
- abcb11b, adh8b, aldh18a1, alox5b.3, anxa11b, ap1g1, aprt, arl6ip1, atic, btf3, c3a.4, calr3a, comta, cpa1, cpox, CRP, cryz, ddx1, ddx3xa, ddx4, ddx6, eif3c, eif4g1a, elavl2, fabp4a, fbl, fkbp2, gabrp, gfpt1, gstm.1, gstm.2, gyg1a, hmbsa, hprt1l, kng1, ipo5, lman1, lsm14b, lsm4, lsm7, mdh1ab, ndufa10, ndufa12, ndufa13, ndufa2, ndufa6, ndufa9a, ndufb10, ndufs1, ndufv1, ndufv2, nme2b.1, nolc1, npm1a, nsfa, pabpc1l, pcbp2, pdcd4a, pdia2, phex, pon3.1, porb, ppib, prdx4, prps1a, prss1, prss59.1, psmd8, rbp2a, rbp4, rcn3, retsat.2, rpl10a, rpl11, rpl13a, rpl15, rpl18a, rpl19, rpl27, rpl7, rplp2b, rpn1, rps15a, rps16, rtcb, shmt1, lsm2, snrnp70, sult3st1, tfr1a, tfr1b, tuba4l, uchl1, ugt1ab, uox, vtg3, vtg4, vtg7, ybx1, zp2.1, zp2l1, zp3.2, zp3b, zp3e, zpax1, zpax4 (PMID 35218269)

The compound results in increased activity of protein:
- ache (PMID 37683694)

The compound results in decreased activity of protein:
- cat (PMID 35218269)

Interactions in context:
- octanoic acid inhibits the reaction [the compound results in increased expression of ABCB11B protein] (PMID 35218269)
- Acetic Acid inhibits the reaction [the compound results in increased activity of ACHE protein] (PMID 37683694)
- octanoic acid inhibits the reaction [the compound results in decreased expression of ACOT13 protein] (PMID 35218269)
- octanoic acid inhibits the reaction [the compound results in increased expression of ADH8B protein] (PMID 35218269)
- octanoic acid inhibits the reaction [the compound results in increased expression of ALDH18A1 protein] (PMID 35218269)
- octanoic acid inhibits the reaction [the compound results in increased expression of ALOX5B.3 protein] (PMID 35218269)
- octanoic acid inhibits the reaction [the compound results in increased expression of ANXA11B protein] (PMID 35218269)
- octanoic acid inhibits the reaction [the compound results in increased expression of AP1G1 protein] (PMID 35218269)
- octanoic acid inhibits the reaction [the compound results in decreased expression of APOOA protein] (PMID 35218269)
- octanoic acid inhibits the reaction [the compound results in increased expression of APRT protein] (PMID 35218269)
- octanoic acid inhibits the reaction [the compound results in increased expression of ARL6IP1 protein] (PMID 35218269)
- the compound inhibits the reaction [Acetic Acid results in increased expression of ASIC1C mRNA] (PMID 37683694)
- octanoic acid inhibits the reaction [the compound results in decreased expression of ASS1 protein] (PMID 35218269)
- octanoic acid inhibits the reaction [the compound results in increased expression of ATIC protein] (PMID 35218269)
- octanoic acid inhibits the reaction [the compound results in decreased expression of ATP1A1B protein] (PMID 35218269)
- octanoic acid inhibits the reaction [the compound results in decreased expression of ATP1A3B protein] (PMID 35218269)
- octanoic acid inhibits the reaction [the compound results in decreased expression of ATP2A1 protein] (PMID 35218269)
- octanoic acid inhibits the reaction [the compound results in decreased expression of BCAT2 protein] (PMID 35218269)
- octanoic acid inhibits the reaction [the compound results in decreased expression of BCKDHA protein] (PMID 35218269)
- octanoic acid inhibits the reaction [the compound results in decreased expression of BFSP2 protein] (PMID 35218269)
- octanoic acid inhibits the reaction [the compound results in decreased expression of BIN1B protein] (PMID 35218269)
- octanoic acid inhibits the reaction [the compound results in increased expression of BTF3 protein] (PMID 35218269)
- octanoic acid inhibits the reaction [the compound results in increased expression of C3A.4 protein] (PMID 35218269)
- octanoic acid inhibits the reaction [the compound results in decreased expression of C8B protein] (PMID 35218269)
- octanoic acid inhibits the reaction [the compound results in decreased expression of CALB2B protein] (PMID 35218269)
- octanoic acid inhibits the reaction [the compound results in increased expression of CALR3A protein] (PMID 35218269)
- octanoic acid inhibits the reaction [the compound results in decreased expression of CAMK2A protein] (PMID 35218269)
- octanoic acid inhibits the reaction [the compound results in decreased expression of CAPZA1B protein] (PMID 35218269)
- octanoic acid inhibits the reaction [the compound results in decreased expression of CASQ1B protein] (PMID 35218269)
- octanoic acid inhibits the reaction [the compound results in decreased expression of CAST protein] (PMID 35218269)
- octanoic acid inhibits the reaction [the compound results in decreased activity of CAT protein] (PMID 35218269)
- octanoic acid inhibits the reaction [the compound results in decreased expression of CAV1 protein] (PMID 35218269)
- octanoic acid inhibits the reaction [the compound results in decreased expression of CBR1 protein] (PMID 35218269)
- octanoic acid inhibits the reaction [the compound results in decreased expression of CD59 protein] (PMID 35218269)
- octanoic acid inhibits the reaction [the compound results in decreased expression of CLDNK protein] (PMID 35218269)
- octanoic acid inhibits the reaction [the compound results in decreased expression of CMBL protein] (PMID 35218269)
- octanoic acid inhibits the reaction [the compound results in decreased expression of CNRIP1A protein] (PMID 35218269)
- octanoic acid inhibits the reaction [the compound results in decreased expression of COL18A1B protein] (PMID 35218269)
- octanoic acid inhibits the reaction [the compound results in decreased expression of COL28A1B protein] (PMID 35218269)
- octanoic acid inhibits the reaction [the compound results in increased expression of COMTA protein] (PMID 35218269)
- octanoic acid inhibits the reaction [the compound results in decreased expression of COX4I1 protein] (PMID 35218269)
- octanoic acid inhibits the reaction [the compound results in decreased expression of COX6C protein] (PMID 35218269)
- octanoic acid inhibits the reaction [the compound results in increased expression of CPA1 protein] (PMID 35218269)
- octanoic acid inhibits the reaction [the compound results in decreased expression of CPLX2 protein] (PMID 35218269)
- octanoic acid inhibits the reaction [the compound results in increased expression of CPOX protein] (PMID 35218269)
- octanoic acid inhibits the reaction [the compound results in decreased expression of CPT1AB protein] (PMID 35218269)
- octanoic acid inhibits the reaction [the compound results in increased expression of CRP protein] (PMID 35218269)
- octanoic acid inhibits the reaction [the compound results in decreased expression of CRYAA protein] (PMID 35218269)
- octanoic acid inhibits the reaction [the compound results in decreased expression of CRYBB1L1 protein] (PMID 35218269)
- octanoic acid inhibits the reaction [the compound results in decreased expression of CRYGM2A protein] (PMID 35218269)
- octanoic acid inhibits the reaction [the compound results in decreased expression of CRYGM2B protein] (PMID 35218269)
- octanoic acid inhibits the reaction [the compound results in decreased expression of CRYGM4 protein] (PMID 35218269)
- octanoic acid inhibits the reaction [the compound results in decreased expression of CRYGM6 protein] (PMID 35218269)
- octanoic acid inhibits the reaction [the compound results in decreased expression of CRYGM7 protein] (PMID 35218269)
- octanoic acid inhibits the reaction [the compound results in increased expression of CRYZ protein] (PMID 35218269)
- octanoic acid inhibits the reaction [the compound results in decreased expression of CST14B.2 protein] (PMID 35218269)
- octanoic acid inhibits the reaction [the compound results in increased expression of DDX1 protein] (PMID 35218269)
- octanoic acid inhibits the reaction [the compound results in increased expression of DDX3XA protein] (PMID 35218269)
- octanoic acid inhibits the reaction [the compound results in increased expression of DDX4 protein] (PMID 35218269)
- octanoic acid inhibits the reaction [the compound results in increased expression of DDX6 protein] (PMID 35218269)
- octanoic acid inhibits the reaction [the compound results in decreased expression of DLAT protein] (PMID 35218269)
- octanoic acid inhibits the reaction [the compound results in decreased expression of DLST protein] (PMID 35218269)
- octanoic acid inhibits the reaction [the compound results in decreased expression of DNM1A protein] (PMID 35218269)
- octanoic acid inhibits the reaction [the compound results in decreased expression of DPYSL3 protein] (PMID 35218269)
- octanoic acid inhibits the reaction [the compound results in decreased expression of DPYSL5A protein] (PMID 35218269)
- octanoic acid inhibits the reaction [the compound results in decreased expression of DPYSL5B protein] (PMID 35218269)
- octanoic acid inhibits the reaction [the compound results in decreased expression of ECH1 protein] (PMID 35218269)
- octanoic acid inhibits the reaction [the compound results in increased expression of EIF3C protein] (PMID 35218269)
- octanoic acid inhibits the reaction [the compound results in increased expression of EIF4G1A protein] (PMID 35218269)
- octanoic acid inhibits the reaction [the compound results in increased expression of ELAVL2 protein] (PMID 35218269)
- octanoic acid inhibits the reaction [the compound results in decreased expression of ENO2 protein] (PMID 35218269)
- octanoic acid inhibits the reaction [the compound results in decreased expression of ES1 protein] (PMID 35218269)
- octanoic acid inhibits the reaction [the compound results in decreased expression of EZRA protein] (PMID 35218269)
- octanoic acid inhibits the reaction [the compound results in increased expression of FABP4A protein] (PMID 35218269)
- octanoic acid inhibits the reaction [the compound results in decreased expression of FABP7A protein] (PMID 35218269)
- octanoic acid inhibits the reaction [the compound results in decreased expression of FAHD2A protein] (PMID 35218269)
- octanoic acid inhibits the reaction [the compound results in increased expression of FBL protein] (PMID 35218269)
- octanoic acid inhibits the reaction [the compound results in decreased expression of FBXO2 protein] (PMID 35218269)
- octanoic acid inhibits the reaction [the compound results in decreased expression of FHL1A protein] (PMID 35218269)
- octanoic acid inhibits the reaction [the compound results in increased expression of FKBP2 protein] (PMID 35218269)
- octanoic acid inhibits the reaction [the compound results in decreased expression of FTH1B protein] (PMID 35218269)
- octanoic acid inhibits the reaction [the compound results in increased expression of GABRP protein] (PMID 35218269)
- octanoic acid inhibits the reaction [the compound results in decreased expression of GDA protein] (PMID 35218269)
- octanoic acid inhibits the reaction [the compound results in decreased expression of GDI1 protein] (PMID 35218269)
- octanoic acid inhibits the reaction [the compound results in decreased expression of GFAP protein] (PMID 35218269)
- octanoic acid inhibits the reaction [the compound results in increased expression of GFPT1 protein] (PMID 35218269)
- octanoic acid inhibits the reaction [the compound results in decreased expression of GLRX3 protein] (PMID 35218269)
- octanoic acid inhibits the reaction [the compound results in decreased expression of GLULA protein] (PMID 35218269)
- octanoic acid inhibits the reaction [the compound results in decreased expression of GNAO1A protein] (PMID 35218269)
- octanoic acid inhibits the reaction [the compound results in decreased expression of GNAT1 protein] (PMID 35218269)
- octanoic acid inhibits the reaction [the compound results in decreased expression of GNB1 protein] (PMID 35218269)
- octanoic acid inhibits the reaction [the compound results in decreased expression of GNGT1 protein] (PMID 35218269)
- octanoic acid inhibits the reaction [the compound results in decreased expression of GNGT2B protein] (PMID 35218269)
- octanoic acid inhibits the reaction [the compound results in decreased expression of GSDMEB protein] (PMID 35218269)
- octanoic acid inhibits the reaction [the compound results in decreased expression of GSTA.1 protein] (PMID 35218269)
- octanoic acid inhibits the reaction [the compound results in decreased expression of GSTK4 protein] (PMID 35218269)
- octanoic acid inhibits the reaction [the compound results in increased expression of GSTM.1 protein] (PMID 35218269)
- octanoic acid inhibits the reaction [the compound results in increased expression of GSTM.2 protein] (PMID 35218269)
- octanoic acid inhibits the reaction [the compound results in decreased expression of GSTZ1 protein] (PMID 35218269)
- octanoic acid inhibits the reaction [the compound results in increased expression of GYG1A protein] (PMID 35218269)
- octanoic acid inhibits the reaction [the compound results in decreased expression of HDLBPB protein] (PMID 35218269)
- octanoic acid inhibits the reaction [the compound results in decreased expression of HHATLB protein] (PMID 35218269)
- octanoic acid inhibits the reaction [the compound results in increased expression of HMBSA protein] (PMID 35218269)
- octanoic acid inhibits the reaction [the compound results in increased expression of HPRT1L protein] (PMID 35218269)
- octanoic acid inhibits the reaction [the compound results in decreased expression of IMPA2 protein] (PMID 35218269)
- octanoic acid inhibits the reaction [the compound results in decreased expression of JAC6 protein] (PMID 35218269)
- octanoic acid inhibits the reaction [the compound results in increased expression of KNG1 protein] (PMID 35218269)
- octanoic acid inhibits the reaction [the compound results in increased expression of KPNB3 protein] (PMID 35218269)
- octanoic acid inhibits the reaction [the compound results in decreased expression of LAMA2 protein] (PMID 35218269)
- octanoic acid inhibits the reaction [the compound results in decreased expression of LAMA4 protein] (PMID 35218269)
- octanoic acid inhibits the reaction [the compound results in decreased expression of LAMB1B protein] (PMID 35218269)
- octanoic acid inhibits the reaction [the compound results in decreased expression of LAMC1 protein] (PMID 35218269)
- octanoic acid inhibits the reaction [the compound results in increased expression of LMAN1 protein] (PMID 35218269)
- Acetic Acid promotes the reaction [the compound results in increased expression of LRRK2 mRNA] (PMID 37683694)
- octanoic acid inhibits the reaction [the compound results in increased expression of LSM14B protein] (PMID 35218269)
- octanoic acid inhibits the reaction [the compound results in increased expression of LSM4 protein] (PMID 35218269)
- octanoic acid inhibits the reaction [the compound results in increased expression of LSM7 protein] (PMID 35218269)
- octanoic acid inhibits the reaction [the compound results in decreased expression of MATN4 protein] (PMID 35218269)
- octanoic acid inhibits the reaction [the compound results in decreased expression of MBPA protein] (PMID 35218269)
- octanoic acid inhibits the reaction [the compound results in decreased expression of MBPB protein] (PMID 35218269)
- octanoic acid inhibits the reaction [the compound results in increased expression of MDH1AB protein] (PMID 35218269)
- octanoic acid inhibits the reaction [the compound results in decreased expression of MYBPC2B protein] (PMID 35218269)
- octanoic acid inhibits the reaction [the compound results in decreased expression of MYBPHA protein] (PMID 35218269)

Compound: Rotenone (MeSH D012402)
